MNXR164768: ultra-long-chain ceramide synthase

Reaction: H(+) (MNXM1) + CoA (MNXM727276) + N-(30-hydroxytriacontanoyl)-(6R)-6-hydroxysphingosine (MNXM819349) = 30-hydroxytriacontanoyl-CoA (MNXM819347) + 6R-hydroxysphing-4-enine (MNXM819348)
Mass and charge balanced.
Compounds:
- H(+) (MNXM1; mnx:PROTON), H, charge 1, SMILES [H+]
- CoA (MNXM727276; chebi:57287), C21H32N7O16P3S, charge -4, SMILES CC(C)(COP(=O)([O-])OP(=O)([O-])OC[C@H]1O[C@@H](N2C=NC3=C2N=CN=C3N)[C@H](O)[C@@H]1OP(=O)([O-])[O-])[C@@H](O)C(=O)NCCC(=O)NCCS
- N-(30-hydroxytriacontanoyl)-(6R)-6-hydroxysphingosine (MNXM819349; metacycM:CPD-22028), C48H95NO5, charge 0, SMILES CCCCCCCCCCCC[C@@H](O)/C=C/[C@@H](O)[C@H](CO)NC(=O)CCCCCCCCCCCCCCCCCCCCCCCCCCCCCO
- 30-hydroxytriacontanoyl-CoA (MNXM819347; metacycM:CPD-22025), C51H90N7O18P3S, charge -4, SMILES CC(C)(COP(=O)([O-])OP(=O)([O-])OC[C@H]1O[C@@H](N2C=NC3=C2N=CN=C3N)[C@H](O)[C@@H]1OP(=O)([O-])[O-])[C@@H](O)C(=O)NCCC(=O)NCCSC(=O)CCCCCCCCCCCCCCCCCCCCCCCCCCCCCO
- 6R-hydroxysphing-4-enine (MNXM819348; chebi:195284), C18H38NO3, charge 1, SMILES CCCCCCCCCCCC[C@@H](O)/C=C/[C@@H](O)[C@@H]([NH3+])CO
EC numbers: 2.3.1.298 (ultra-long-chain ceramide synthase)

The same reaction in each source database:
- MetaCyc RXN-20358: 30-hydroxytriacontanoyl-CoA + (6R)-6-hydroxysphingosine => N-(30-hydroxytriacontanoyl)-(6R)-6-hydroxysphingosine + coenzyme A + H+
